Pathway figure: Contribution of Smoothened Receptor Signaling in GABAergic Neurotransmission and Chloride Homeostasis in the Developing Rodent Brain
Paper: Contribution of Smoothened Receptor Signaling in GABAergic Neurotransmission and Chloride Homeostasis in the Developing Rodent Brain. Mira Hamze, et al. Front Physiol. 2021;12:798066. PMC8703190, F2
Candidate Homo sapiens genes, from OCR of the figure and alias matching: BDNF, SAG, SMO

Caption: A schematic model of the Smoothened receptor signaling pathways controlling KCC2 activity. (A) In the absence of the ligand Shh, the Patched (Ptch) receptor maintains the Smoothened (Smo) receptor in an inactive state. Smo signaling can be activated either by the binding of Shh which inactivates Ptch and releases Smo or by the binding of its agonist SAG (Shh Signaling Agonist). Smo signaling can operate through: (1) canonical pathway which activates the transcription factors Gli allowing transcription of Gli target genes, (2) Non-canonical pathway that is Gli-independent but triggers transient calcium currents allowing transcription of targeted genes. (B) Left: (1a) Constitutive activity of the Smo-CA receptor promotes Gli1 downstream target genes expression. (1b) The Smo-Gli1 signaling pathways activate the phosphorylation of KCC2 at the residue Serine 940, increasing KCC2 function and stability at the cell surface, which renders GABAergic transmission less depolarizing. (2) The Smo/Gli1 signaling pathways may modify the synthesis/transport of sterols, impacting the composition of the plasma membrane and lipid rafts and the stability of KCC2 at the cell surface. (3) The Smo-Gli1 pathway may also regulate chloride ions homeostasis and KCC2 function through a second messenger. Right: (4) Dominant-negative activity of Smo-ΔN represses Gli1 expression. (5) Inhibition of Smo-Gli1 signaling pathway induces dephosphorylation of residue Serine 940 and KCC2 internalization.
